# VDR (vitamin D receptor)

Organism: Homo sapiens
Source: CollecTRI
Content: signed transcription factor to target gene interactions collected from curated and text-mined resources

Activated targets (37):
- TPT1 (tumor protein, translationally-controlled 1): GEREDB, TRRUST; PMID 19815065
- HDAC3 (histone deacetylase 3): GEREDB; PMID 17367745
- HLA-DRB1 (major histocompatibility complex, class II, DR beta 1): ExTRI, SIGNOR, TRRUST; PMID 19956544, 22848563, 23579488
- CYP24A1 (cytochrome P450 family 24 subfamily A member 1): DoRothEA-A, ExTRI, HTRI, IntAct, NTNU curated, SIGNOR, TRRUST; PMID 15601867, 15647825, 17130524, 17339334, 17368189, 17585873, 18726998, 19244278, 19429444, 19502595, 20398752, 20440542 and 7 more
- HOXA10 (homeobox A10): ExTRI, TRRUST; PMID 15905361, 9528762
- ARG1 (arginase 1): GEREDB; PMID 17551101
- HRH1 (histamine receptor H1): GEREDB; PMID 17547532
- CDKN1B (cyclin dependent kinase inhibitor 1B): DoRothEA-A, ExTRI, HTRI, TRRUST; PMID 15064717, 16518840
- CDH1 (cadherin 1): ExTRI, GEREDB, NTNU curated, TRRUST; PMID 16061479, 16804902, 22213313
- PTEN (phosphatase and tensin homolog): GEREDB; PMID 20089040
- SLC46A1 (solute carrier family 46 member 1): GEREDB; PMID 19666701
- KRT1 (keratin 1): GOA; PMID 17082781
- DPT (dermatopontin): ExTRI, GEREDB; PMID 17547532
- FLG (filaggrin): GOA; PMID 17082781
- BRCA1 (BRCA1 DNA repair associated): GEREDB; PMID 11042697
- CXCL1 (C-X-C motif chemokine ligand 1): CytReg; PMID 24250750
- ABCB1 (ATP binding cassette subfamily B member 1): ExTRI, GEREDB; PMID 18602086, 19460946
- PPARD (peroxisome proliferator activated receptor delta): GEREDB; PMID 15890193
- CCR10 (C-C motif chemokine receptor 10): GEREDB; PMID 18292499
- LORICRIN (loricrin cornified envelope precursor protein): GOA; PMID 17082781
- CD14 (CD14 molecule): GEREDB, TRRUST; PMID 16402404, 17290304
- PLCG1 (phospholipase C gamma 1): GEREDB; PMID 20208539
- CXCL8 (C-X-C motif chemokine ligand 8): CytReg, ExTRI, GEREDB, TRRUST; PMID 19107880, 24250750, 9431991
- TNFRSF21 (TNF receptor superfamily member 21): TRRUST; PMID 12520529
- CYP3A4 (cytochrome P450 family 3 subfamily A member 4): DoRothEA-A, ExTRI, HTRI, SIGNOR, TRRUST; PMID 11723248, 11991950, 12147248, 12167569, 15205382, 15358113, 18400206, 19581388, 19712670, 22939842
- TMPRSS2 (transmembrane serine protease 2): ExTRI, GEREDB; PMID 20147525
- NCOR1 (nuclear receptor corepressor 1): TRRUST; PMID 23098689
- BGLAP (bone gamma-carboxyglutamate protein): ExTRI, GEREDB, NTNU curated, TFactS, TRRUST; PMID 10677586, 11278818, 11891855, 12697832, 1353882, 15225783, 15299011, 15456860, 1664043, 17218095, 17786964, 20227497 and 12 more
- CST5 (cystatin D): TRRUST; PMID 19662683
- VEGFA (vascular endothelial growth factor A): ExTRI, NTNU curated; PMID 18834982
- PLD1 (phospholipase D1): DoRothEA-A, ExTRI, GEREDB, HTRI, NTNU curated, TRRUST; PMID 17433303
- TGFB2 (transforming growth factor beta 2): CytReg; PMID 10052935
- SPP1 (secreted phosphoprotein 1): ExTRI, GEREDB, NTNU curated, TFactS; PMID 16195230, 20227497, 20713445, 23644099, 7705332, 7981122, 8119880
- CALB1 (calbindin 1): TRRUST; PMID 1317496
- FGF23 (fibroblast growth factor 23): ExTRI, GEREDB; PMID 17099775, 20227497, 20798257, 22393163, 23263654
- SLC19A1 (solute carrier family 19 member 1): GOA; PMID 28885847
- CCL2 (C-C motif chemokine ligand 2): GEREDB; PMID 11730564

Repressed targets (21):
- AGT (angiotensinogen): GEREDB; PMID 19008907
- AGTR1 (angiotensin II receptor type 1): GEREDB; PMID 19008907
- ATP6AP2 (ATPase H+ transporting accessory protein 2): GEREDB; PMID 19008907
- CSF2 (colony stimulating factor 2): ExTRI, GEREDB; PMID 10330159, 9553089
- CXCL6 (C-X-C motif chemokine ligand 6): CytReg; PMID 24250750
- CYP27B1 (cytochrome P450 family 27 subfamily B member 1): ExTRI, GEREDB; PMID 15934135, 17250953, 21307571
- CYP7A1 (cytochrome P450 family 7 subfamily A member 1): DoRothEA-A, ExTRI, HTRI, NTNU curated, TRRUST; PMID 17054913, 19106115, 20371703
- DKK4 (dickkopf Wnt signaling pathway inhibitor 4): TRRUST; PMID 18408752
- EGFR (epidermal growth factor receptor): DoRothEA-A, ExTRI, HTRI, TRRUST; PMID 11967012, 15218361, 16087726, 21458521
- ESR1 (estrogen receptor 1): ExTRI, NTNU curated; PMID 23744764
- FGF8 (fibroblast growth factor 8): ExTRI, GEREDB; PMID 16508948
- FOLH1 (folate hydrolase 1): GEREDB; PMID 18247401
- HR (HR lysine demethylase and nuclear receptor corepressor): ExTRI, NTNU curated; PMID 18266815
- HSP90AB1 (heat shock protein 90 alpha family class B member 1): GEREDB; PMID 12903442
- IGFBP3 (insulin like growth factor binding protein 3): DoRothEA-A, ExTRI, TRRUST; PMID 14963110, 18212051, 20855290, 23770368
- IL6 (interleukin 6): CytReg, TRRUST; PMID 11050002
- MYC (MYC proto-oncogene, bHLH transcription factor): GEREDB; PMID 11741312
- PTH (parathyroid hormone): ExTRI, NTNU curated, TRRUST; PMID 17095575, 20558332, 7489414, 8920918, 9717845
- REN (renin): ExTRI, GEREDB; PMID 17622742, 17687191
- SKP2 (S-phase kinase associated protein 2): TRRUST; PMID 16883603
- TNFSF11 (TNF superfamily member 11): CytReg, ExTRI, GEREDB; PMID 12858342, 15601870, 20227497, 24616223

Targets with no sign in the literature, counted as activated by default (94):
- ALOX5 (arachidonate 5-lipoxygenase): HTRI; PMID 19837082
- IER3 (immediate early response 3): GEREDB; PMID 12032839
- COL1A1 (collagen type I alpha 1 chain): IntAct; PMID 27728806
- IFI27 (interferon alpha inducible protein 27): HTRI; PMID 16518840
- SULT2A1 (sulfotransferase family 2A member 1): ExTRI; PMID 14978251, 17163485
- BMP7 (bone morphogenetic protein 7): ExTRI, NTNU curated; PMID 21842277
- G6PD (glucose-6-phosphate dehydrogenase): ExTRI, HTRI; PMID 18348143
- KRT14 (keratin 14): ExTRI; PMID 11918709
- FOXP3 (forkhead box P3): TRRUST; PMID 22529297
- RARB (retinoic acid receptor beta): ExTRI; PMID 10224118, 10336890, 10342883
- TLR10 (toll like receptor 10): TRRUST; PMID 24373795
- SULT2B1 (sulfotransferase family 2B member 1): ExTRI; PMID 23579488
- SNW1 (SNW domain containing 1): ExTRI; PMID 14985122
- KL (klotho): GEREDB; PMID 20227497, 20798257
- GADD45A (growth arrest and DNA damage inducible alpha): ExTRI; PMID 23087083
- LRP5 (LDL receptor related protein 5): GEREDB; PMID 20227497
- CA2 (carbonic anhydrase 2): ExTRI, GEREDB; PMID 10799323, 9553126
- CYP19A1 (cytochrome P450 family 19 subfamily A member 1): ExTRI; PMID 23085504
- TSLP (thymic stromal lymphopoietin): GEREDB; PMID 16880407
- NPPA (natriuretic peptide A): ExTRI; PMID 15837528, 8579609, 9622151
- EZH2 (enhancer of zeste 2 polycomb repressive complex 2 subunit): ExTRI; PMID 23424038
- ERBB2 (erb-b2 receptor tyrosine kinase 2): GEREDB, TRRUST; PMID 10765127
- DEFB4B (defensin beta 4B): GEREDB; PMID 18373608
- ASAP2 (ArfGAP with SH3 domain, ankyrin repeat and PH domain 2): TRRUST; PMID 23999061
- CCND3 (cyclin D3): ExTRI; PMID 16105657
- BAZ1B (bromodomain adjacent to zinc finger domain 1B): ExTRI; PMID 16252006
- IL10 (interleukin 10): CytReg, DoRothEA-A, HTRI, TRRUST; PMID 20691220
- RARA (retinoic acid receptor alpha): ExTRI; PMID 8382695
- AMH (anti-Mullerian hormone): DoRothEA-A, ExTRI, HTRI, TRRUST; PMID 19056816
- STUB1 (STIP1 homology and U-box containing protein 1): ExTRI; PMID 20227041
- MDM2 (MDM2 proto-oncogene): ExTRI; PMID 23149414
- NPR1 (natriuretic peptide receptor 1): ExTRI; PMID 17440494
- CYP3A5 (cytochrome P450 family 3 subfamily A member 5): TRRUST; PMID 22939842
- IL12B (interleukin 12B): CytReg, ExTRI, TRRUST; PMID 21310195
- MIR98 (microRNA 98): ExTRI; PMID 23188821
- CDKN1A (cyclin dependent kinase inhibitor 1A): ExTRI, NTNU curated, TRRUST; PMID 16434701, 17680631, 21088000, 23087083
- CASR (calcium sensing receptor): ExTRI; PMID 18287084
- CD44 (CD44 molecule (IN blood group)): ExTRI; PMID 21115634
- PHEX (phosphate regulating endopeptidase X-linked): ExTRI, GEREDB, NTNU curated; PMID 15337762, 20227497
- UCP1 (uncoupling protein 1): ExTRI, TRRUST; PMID 23906633
- TRPC6 (transient receptor potential cation channel subfamily C member 6): ExTRI; PMID 23385000
- MED1 (mediator complex subunit 1): ExTRI; PMID 20520624, 20713445
- IFNG (interferon gamma): CytReg; PMID 9808170
- CYP2C9 (cytochrome P450 family 2 subfamily C member 9): ExTRI; PMID 19702536
- ELP1 (elongator acetyltransferase complex subunit 1): ExTRI; PMID 9016793
- BHLHE40 (basic helix-loop-helix family member e40): TRRUST; PMID 23220548
- IL2 (interleukin 2): CytReg, ExTRI, TRRUST; PMID 22529297, 7565732, 9551973, 9553089
- TRPV6 (transient receptor potential cation channel subfamily V member 6): ExTRI, GEREDB, NTNU curated, TRRUST; PMID 16574738, 17293108, 17556365, 20227497, 22563729
- PYY (peptide YY): ExTRI; PMID 23899497
- GZMA (granzyme A): GEREDB; PMID 19014932
- NFKBIA (NFKB inhibitor alpha): ExTRI, GEREDB; PMID 19931640, 20371119
- RELB (RELB proto-oncogene, NF-kB subunit): ExTRI; PMID 16239345
- PHB1 (prohibitin 1): TRRUST; PMID 16849588, 17207617
- PRL (prolactin): ExTRI, TRRUST; PMID 10406465
- ERCC3 (ERCC excision repair 3, TFIIH core complex helicase subunit): ExTRI; PMID 15494306
- ABCC3 (ATP binding cassette subfamily C member 3): ExTRI; PMID 15824121
- IL17A (interleukin 17A): ExTRI; PMID 21746882
- CYP1A1 (cytochrome P450 family 1 subfamily A member 1): ExTRI, TRRUST; PMID 22837390
- NPHS1 (NPHS1 adhesion molecule, nephrin): ExTRI, GEREDB; PMID 19474283, 21803771
- BMP2 (bone morphogenetic protein 2): ExTRI; PMID 23620751
- TNFSF4 (TNF superfamily member 4): ExTRI; PMID 23439304
- ABCA12 (ATP binding cassette subfamily A member 12): ExTRI, NTNU curated; PMID 17611579
- S100G (S100 calcium binding protein G): ExTRI, GEREDB; PMID 10417310, 11687634, 11913978, 12520535, 15866228
- HNF4A (hepatocyte nuclear factor 4 alpha): ExTRI; PMID 24239508
- NR1H3 (nuclear receptor subfamily 1 group H member 3): ExTRI; PMID 17054913
- MAPK1 (mitogen-activated protein kinase 1): ExTRI; PMID 15331595
- IVL (involucrin): GEREDB; PMID 17662274
- SPARC (secreted protein acidic and cysteine rich): ExTRI; PMID 20227041
- GH1 (growth hormone 1): ExTRI, GEREDB; PMID 23770368, 9647787
- SP1 (Sp1 transcription factor): HTRI; PMID 15064717
- VDR (vitamin D receptor): ExTRI; PMID 11050081, 11432806, 11773605, 15037631, 16322098, 17088408, 17121851, 17130524, 17456792, 19098224, 19622632, 22028889 and 6 more
- HAMP (hepcidin antimicrobial peptide): ExTRI; PMID 24204002
- GTF2B (general transcription factor IIB): ExTRI; PMID 9013769
- TNFRSF11B (TNF receptor superfamily member 11b): GEREDB; PMID 20227497
- LIN28A (lin-28 RNA binding posttranscriptional regulator A): ExTRI; PMID 23188821
- IL2RA (interleukin 2 receptor subunit alpha): ExTRI; PMID 17959935
- CAMP (cathelicidin antimicrobial peptide): ExTRI, TRRUST; PMID 15985530, 22841393
- MCM7 (minichromosome maintenance complex component 7): ExTRI, NTNU curated; PMID 21088000
- MAPK14 (mitogen-activated protein kinase 14): ExTRI; PMID 17121851
- PTHLH (parathyroid hormone like hormone): ExTRI, NTNU curated; PMID 16243370, 24777663, 9099905
- CYP3A7 (cytochrome P450 family 3 subfamily A member 7): ExTRI, NTNU curated, TRRUST; PMID 15358113
- NGF (nerve growth factor): ExTRI; PMID 16313302
- PODXL (podocalyxin like): ExTRI, TRRUST; PMID 23548800
- POU1F1 (POU class 1 homeobox 1): ExTRI; PMID 16322098
- DDIT4 (DNA damage inducible transcript 4): ExTRI, NTNU curated, TRRUST; PMID 21123297
- DCN (decorin): ExTRI; PMID 11406617
- DYSF (dysferlin): ExTRI; PMID 22910291
- IBSP (integrin binding sialoprotein): ExTRI; PMID 9541257
- APOA1 (apolipoprotein A1): ExTRI, NTNU curated; PMID 16236546, 18082637, 21062631
- SULT1C2 (sulfotransferase family 1C member 2): ExTRI, NTNU curated; PMID 24335393
- INSIG2 (insulin induced gene 2): ExTRI; PMID 15528275
- PTH1R (parathyroid hormone 1 receptor): ExTRI; PMID 24777663
- SLC6A6 (solute carrier family 6 member 6): ExTRI; PMID 23392891
- KLK3 (kallikrein related peptidase 3): ExTRI; PMID 16508948
